EC 1.1.1.271, GDP-L-fucose synthase (SABIO-RK enzyme)
Other names: GDP-L-fucose:NADP+ 4-oxidoreductase (3,5-epimerizing); GDP-4-keto-6-deoxy-D-mannose-3,5-epimerase-4-reductase
Class: Oxidoreductases > Acting on the CH-OH group of donors > With NAD(+) or NADP(+) as acceptor

Reactions measured:
- NAD+ + GDP-L-fucose <-> NADH + H+ + GDP-4-dehydro-D-rhamnose
- NADP+ + GDP-L-fucose <-> H+ + NADPH + GDP-4-dehydro-D-rhamnose
- GDP-4-dehydro-D-rhamnose + GDP-fucose synthase <-> Enzyme-ligand complex
- GDP-fucose synthase + GDP-fucose <-> Enzyme-ligand complex
- GDP + GDP-fucose synthase <-> Enzyme-ligand complex
- NADPH + GDP-fucose synthase <-> Enzyme-ligand complex
- NADP+ + GDP-fucose synthase <-> Enzyme-ligand complex